# The Intimin/Invasin (Int/Inv) or Autotransporter-3 (AT-3) Family (TC 1.B.54)

Transporter Classification Database family. Class 1: Channels/Pores; subclass 1.B: β-Barrel Porins. Superfamily: Outer Membrane Pore-forming Protein I (OMPP-I) Superfamily.

The Intimin/Invasin (Int/Inv) or Autotransporter-3 (AT-3) family of adhesins are outer membrane (OM) proteins found in strains of Yersinia spp. (Inv), pathogenic E. coli (Int), and Citrobacter spp. (Int). These homologous proteins mediate bacterial attachment and invasion of these pathogens into their host cells. Intimins/Invasins are translocated from the cytoplasm across the IM via the Sec-translocase and are related to each other both in terms of sequence and structure (Gal-Mor et al., 2008; Adams et al., 2005; Wentzel et al., 2001; Tsai et al., 2010).

Both intimins and invasins expose structurally similar domains on the bacterial cell surface resembling an extended rigid rod made of domains similar to eukaryotic members of the immunoglobulin superfamily. The carboxy-termini have a folding topology related to C-type lectin-like receptor-binding domains, which are separated from a membrane-embedded N-terminal domain by several tandem Ig-like repeats, four in invasins and three in intimins. With >36% identity existing within the first 500 amino acids, the conserved N-terminal domains are believed to form porin-like β-barrels in the OM. These domains are probably used to export the C-terminal passenger domains across the outer bacterial cell membrane (Adams et al., 2005; Batchelor et al., 2000; Gal-Mor et al., 2008). Leo et al. (2012) review these and other (putative) autotransporters.

The extracellular C-terminus of an Int/Inv is responsible for receptor binding to Tir (translocated intimin receptor) and b1 integrin, respectively. Intimins are surface proteins of enteropathogenic and enterohemorrhagic E. coli that promote intimate bacterial adhesion associated with attaching and effacing lesion formation ( Adams et al., 2005; Gal-Mor et al., 2008 ). The Tir binding sites of intimins are located at the opposite side of the C-terminal lectin-like domain. Invasins lack the short α-helix (residues 904-909 of intimin) involved in Tir binding (Luo et al., 2000). Invasins bind to high-affinity members of the b1 family of integrins to mediate bacterial entry into eukaryotic cells (Adams et al., 2005).

Intimin-mediated adhesion of bacterial cells to eukaryotic target cells can be mimicked by surface display of a short fibrinogen receptor binding peptide. Intimate bacterial adhesion associated with attaching and effacing lesion formation is promoted by intimin. Intimin targets the translocated intimin receptor (Tir) which is exported by the bacterium and integrated into the host cell membrane. Tir is introduced into the host cell membrane via a type III protein secretion/translocation system. For both Int/Inv, a C-terminal fragment of ~190 aa is sufficient for function although no significant sequence similarity is observed. At least five different subtypes of intimins have been described. They are integrated into the E. coli outer membrane by their amino-terminal regions, while the carboxy-terminal 280 amino acids are surface exposed (Batchelor et al., 2000; Wentzel et al., 2001).

Outer membrane intimin directs attachment of enteropathogenic Escherichia coli (EPEC) via its Tir receptor in mammalian target cell membranes. Phosphorylation of Tir triggers local actin polymerization and the formation of 'pedestal-like' pseudopods. Touzé et al., 2004 demonstrated that the intimin protein contains three domains, a flexible N-terminus (residues 40-188), a central membrane-integrated β-barrel (189-549), and a tightly folded Tir-binding domain (550-939). Intimin was shown by electron microscopy to form ring-like structures with an approximately 7 nm external diameter and an electron dense core, and to form channels of 50picoSiemens conductance in planar lipid bilayers. Gel filtration, multiangle light scattering and cross-linking showed that this central β-barrel membrane-anchoring domain directs intimin dimerization. A high affinity, with a 2 : 1 stoichiometry between dimeric intimin and Tir was shown (Touzé et al., 2004). This interaction determines a reticular array-like superstructure underlying receptor clustering.

The EaeA intimin from EHEC O157:H7 is 939 amino acids long. It contains an N-terminal transporter domain, which resides in the bacterial OM and promotes translocation of 4 C-terminally attached passenger domains across the bacterial cell outer membrane. The cell binding activity of EaeA has been localized to its C-terminal 280 residues. It is assumed that the amino-terminal 550 residues of intimin form a porin-like structure and are folded into an antiparallel β-barrel. The entire extracellular segment forms an elongated and relatively rigid rod made up of three immunoglobulin-like domains and a C-terminal lectin-like domain which interacts with the receptors. This domain resides on a rigid extracellular arm, which is most likely anchored to the amino-terminal transmembrane domain through a flexible hinge that includes two noncontiguous conserved glycine residues. They allow mechanical movement between the extracellular rod and the bacterial outer membrane (Wentzel et al., 2001; Luo et al., 2000 ). Intimin forms a ring shaped structure with a 7nm diameter and a channel (with conductance of 50 pS) which can accommodate peptide chains, but not fully folded passenger domains (Adams et al., 2005).

Int/Inv systems are primarily involved in virulence of Gram-negative pathogens. Pathogenic gram-negative bacteria have developed many distinct secretion mechanisms for the efficient surface display of binding domains which specifically interact with their complementary receptors on host cell surfaces (Saier, 2006; Wentzel et al., 2001). While not much is known about the secretion mechanisms of Int/Inv, the passenger domains may be secreted by an Autotransporter-like mechanism ( Gal-Mor et al., 2008).

The transport reaction catalyzed by the Int/Inv family is:

Passenger domain (periplasm) --> passenger domain (extracellular medium)